Quercetin and Nf-kB / AP-1 induced cell apoptosis
Bos taurus pathway, WikiPathways WP3167
This pathway was inferred from Homo sapiens pathway WP2435 with a 90.0% conversion rate.
Classified as: apoptotic cell death pathway

Interactions (the order is not curated; it follows the arrows of the diagram):
1. Quercetin -> ROS
2. Quercetin -| Phospholipase A2
3. Quercetin -| IKBKB {P}
4. Quercetin -| AP-1 transcription factor complex (FOS:JUN complex)
5. Quercetin -| NFE2L2:KEAP1 complex
6. Quercetin -| KEAP1
7. Quercetin -> NFE2L2
8. ROS -> [DNA damage]
9. [DNA damage] -> [Carcinogenesis]
10. Thromboxane A2 binds INFLAMMATION
11. Gene box -> ACOX2 (dashed line)
12. ACOX2 -> INFLAMMATION
13. Prostaglandin E2 binds INFLAMMATION
14. CYP2A6 (CYP2A13) -> ROS
15. CYP2A6 (CYP2A13) -> carcinogenic metabolite
16. carcinogenic metabolite -> [DNA damage]
17. Prostaglandin I2 binds INFLAMMATION
18. AP-1 transcription factor complex (FOS:JUN complex) -> AP-1
19. NFE2L2 -> NFE2L2
20. Cell membrane phospholipids binds Arachidonic acid (catalysed by Phospholipase A2)
21. Arachidonic acid binds Prostaglandin G2 (catalysed by (COX1, PGHS-2 (PTGS2)))
22. Prostaglandin G2 binds Prostaglandin H2
23. Prostaglandin H2 binds Prostaglandin F2a
24. Prostaglandin H2 binds Prostaglandin D2
25. Prostaglandin F2a binds INFLAMMATION
26. Prostaglandin D2 binds INFLAMMATION
27. BIKBA (NFKBIA):NFKB1 complex -> NFKB1
28. BIKBA (NFKBIA):NFKB1 complex -> BIKBA (NFKBIA) {P}
29. NFKB1 -> Nf-kB
30. VEGFA -> [Angiogenesis]
31. VEGFA -> [Carcinogenesis]
32. MMP1 (LOC112441463) -> [Metastasis]
33. NOS1 -> INFLAMMATION
34. Phase 2 enzyme -| ROS

Also drawn, without a connecting line: small MAF (MAFK, MAFG)

Genes and proteins (16): COX1, IKBKB, NFKB1, MAFK, MAFG, ACOX2, NFKBIA, FOS, NOS1, VEGFA, JUN, LOC112441463, CYP2A13, NFE2L2, KEAP1, PTGS2

Metabolites: Prostaglandin G2, Quercetin, Prostaglandin H2, Arachidonic acid, carcinogenic metabolite, Prostaglandin I2, Thromboxane A2, Prostaglandin F2a, Prostaglandin D2, Prostaglandin E2

Linked pathways: Angiogenesis; Carcinogenesis; Metastasis; DNA damage
Diagram labels: inhibition of ubiquitination; inhibits dimerization; induces malformation; E-box; (Causes vasodilation; inhibits platelet aggregation); (Increases vasoconstriction); (Causes vasoconstriction; promotes platelet aggregation); ARE; (Induces vasoconstriction and secretion of IL-1 and IL-2)
Notes on components:
- CYP2A6 (CYP2A13): one of several possible phase 1 enzymes
References:
- Ricciotti E et al. (2011) Prostaglandins and inflammation. Arterioscler Thromb Vasc Biol. PMID 21508345
- Funk CD (2001) Prostaglandins and leukotrienes: advances in eicosanoid biology. Science. PMID 11729303
- Ala Y. Issaa et al. (2006) The role of phytochemicals in inhibition of cancer and inflammation: New directions and perspectives Journal of Food Composition and Analysis. DOI 10.1016/j.jfca.2006.02.009
- Tanigawa S et al. (2007) Action of Nrf2 and Keap1 in ARE-mediated NQO1 expression by quercetin. Free Radic Biol Med. PMID 17462537